Organism: Sinorhizobium meliloti 1021
Source: RegPrecise 3
Regulator type: RNA regulatory element
Size: 2 genes in 2 operons
Method: comparative genomics reconstruction; positions are relative to the first gene's start codon

Regulated operons:
Operon metA
  Element: AAATGATCCGTGGTG... at -72 (score 83.5)
  metA (SMc03797): Homoserine O-succinyltransferase (EC 2.3.1.46)
Operon metY
  Element: AGCTTTATCCCGTGG... at -123 (score 83.2)
  metY (SMc02217): O-succinylhomoserine sulfhydrylase (EC 2.5.1.48) / O-acetylhomoserine sulfhydrylase (EC 2.5.1.49)

Regulon: SAM_alpha regulon
Biological process: Methionine biosynthesis
Effector: S-adenosylmethionine
Regulator family: RF00521
Regulog: SAM_alpha - Rhizobiales
